One subsystem of OptFlux repository model iHZ565, a genome-scale metabolic model of Sinorhizobium meliloti 1021: 2 reactions.

reaction | equation | compartment | EC | gene rule | PMID
cofactor in nitrogenase | HemeO [cytosol] + [4fe-4s] [4fe-4s] + MoO4 [cytosol] + Magnesium [cytosol] + ATP [cytosol] + H+ [cytosol] + homocitrate [cytosol] + Thiamine [cytosol] + Oxidized glutathione [cytosol] + Pyridoxine [cytosol] + Adenosylcobalamin [cytosol] -> CO-NFIX [cytosol] | several | - | - | -
OF1 | L-Alanine [cytosol] + L-Aspartate [cytosol] + L-Arginine [cytosol] + Ammonium [cytosol] + Hexadecanoate (n-C16:0) [cytosol] + Glycogen C6H10O5 [cytosol] + 0.01 CO-NFIX [cytosol] + 3 H+ [cytosol] -> L-Alanine [extra_organism] + L-Aspartate [extra_organism] + nh4(e) [extra_organism] | several | - | - | -

Subsystem: Unassigned(OF)